# AMH (anti-Mullerian hormone)

Organism: Homo sapiens
Source: OmniPath curated transcription factor targets

Targets, with the resources that list them (1):
- SRA1 (steroid receptor RNA activator 1): KEGG
